Pathway figure: Biosynthetic pathways of chlorophyll and carotenoid from methylerthritol-4-phosphate (MEP) in plants
Paper: Exogenous Application of ABA and NAA Alleviates the Delayed Coloring Caused by Puffing Inhibitor in Citrus Fruit. Gang Ma, et al. Cells. 2021 Feb;10(2):308. PMC7913354, F1

Caption: The biosynthetic pathways of chlorophyll and carotenoid from methylerthritol-4-phosphate (MEP) in plants. MEP pathway, methylerthritol-4-phosphate pathway; GGPP, geranylgeranyl diphosphate. The enzymes investigated in this study are: CHLH, magnesium chelatase; CHLM, magnesium-protoporphyrin IX methyltransferase; CHL27, Mg-Proto IX monomethyl ester cyclase; PORA, protochlorophyllide oxidoreductase A; CS, chlorophyll synthase; CAO, chlide a oxygenase; GGDR, geranylgeranyl reductase; PSY, phytoene synthase; PDS, phytoene desaturase; ZDS, ζ-carotene desaturase; LCYb, lycopene β-cyclase; LCYe, lycopene ε-cyclase; HYb, β-ring hydroxylase; ZEP, zeaxanthin epoxidase.
